Pathway: LPS lipid A biosynthesis
Organism: Burkholderia orbicola (strain MC0-3)

Class: Bacterial outer membrane biogenesis

Member: Bifunctional protein GlmU, gene glmU (Bcenmc03_3001), UniProt B1JZU8, EC 2.7.7.23, 2.3.1.157
  alpha-D-glucosamine 1-phosphate + acetyl-CoA = N-acetyl-alpha-D-glucosamine 1-phosphate + CoA + H(+) [RHEA:13725]
  N-acetyl-alpha-D-glucosamine 1-phosphate + UTP + H(+) = UDP-N-acetyl-alpha-D-glucosamine + diphosphate [RHEA:13509]
  Cofactors: Mg(2+)
  Location: Cytoplasm
  Evidence for the pathway: by sequence model
Member: Lipid-A-disaccharide synthase, gene lpxB (Bcenmc03_2026), UniProt B1JUD7, EC 2.4.1.182
  a lipid X + a UDP-2-N,3-O-bis[(3R)-3-hydroxyacyl]-alpha-D-glucosamine = a lipid A disaccharide + UDP + H(+) [RHEA:67828]
  Function: Condensation of UDP-2,3-diacylglucosamine and 2,3-diacylglucosamine-1-phosphate to form lipid A disaccharide, a precursor of lipid A, a phosphorylated glycolipid that anchors the lipopolysaccharide to the outer membrane of the cell.
  Evidence for the pathway: by sequence model
Member: UDP-3-O-acylglucosamine N-acyltransferase, gene lpxD (Bcenmc03_2029), UniProt B1JUE0, EC 2.3.1.191
  a UDP-3-O-[(3R)-3-hydroxyacyl]-alpha-D-glucosamine + a (3R)-hydroxyacyl-[ACP] = a UDP-2-N,3-O-bis[(3R)-3-hydroxyacyl]-alpha-D-glucosamine + holo-[ACP] + H(+) [RHEA:53836]
  Function: Catalyzes the N-acylation of UDP-3-O-acylglucosamine using 3-hydroxyacyl-ACP as the acyl donor. Is involved in the biosynthesis of lipid A, a phosphorylated glycolipid that anchors the lipopolysaccharide to the outer membrane of the cell.
  Evidence for the pathway: by sequence model
